L-histidine biosynthesis in Bifidobacterium longum subsp. infantis (strain ATCC 15697 / DSM 20088 / JCM 1222 / NCTC 11817 / S12)

Class: Amino-acid biosynthesis

Sub-pathway: L-histidine from 5-phospho-alpha-D-ribose 1-diphosphate
Step 1 of 9: ATP phosphoribosyltransferase, gene hisG (Blon_1366), UniProt B7GRM4, EC 2.4.2.17
  1-(5-phospho-beta-D-ribosyl)-ATP + diphosphate = 5-phospho-alpha-D-ribose 1-diphosphate + ATP [RHEA:18473]
  Cofactors: Mg(2+)
  Regulation: Feedback inhibited by histidine.
  Location: Cytoplasm
  Function: Catalyzes the condensation of ATP and 5-phosphoribose 1-diphosphate to form N'-(5'-phosphoribosyl)-ATP (PR-ATP). Has a crucial role in the pathway because the rate of histidine biosynthesis seems to be controlled primarily by regulation of HisG enzymatic activity.
  Evidence for the pathway: by sequence model
Step 2 of 9: Phosphoribosyl-ATP pyrophosphatase, gene hisE (Blon_1367), UniProt B7GRM5, EC 3.6.1.31
  1-(5-phospho-beta-D-ribosyl)-ATP + H2O = 1-(5-phospho-beta-D-ribosyl)-5'-AMP + diphosphate + H(+) [RHEA:22828]
  Location: Cytoplasm
  Evidence for the pathway: by sequence model
Step 3 of 9: Phosphoribosyl-AMP cyclohydrolase, gene hisI (Blon_1064), UniProt B7GQS6, EC 3.5.4.19
  1-(5-phospho-beta-D-ribosyl)-5'-AMP + H2O = 1-(5-phospho-beta-D-ribosyl)-5-[(5-phospho-beta-D-ribosylamino)methylideneamino]imidazole-4-carboxamide [RHEA:20049]
  Cofactors: Mg(2+), Zn(2+)
  Location: Cytoplasm
  Function: Catalyzes the hydrolysis of the adenine ring of phosphoribosyl-AMP.
  Evidence for the pathway: by sequence model
Step 4 of 9: 1-(5-phosphoribosyl)-5-[(5-phosphoribosylamino)methylideneamino] imidazole-4-carboxamide isomerase, gene hisA (Blon_0828), UniProt B7GQ51, EC 5.3.1.16
  1-(5-phospho-beta-D-ribosyl)-5-[(5-phospho-beta-D-ribosylamino)methylideneamino]imidazole-4-carboxamide = 5-[(5-phospho-1-deoxy-D-ribulos-1-ylimino)methylamino]-1-(5-phospho-beta-D-ribosyl)imidazole-4-carboxamide [RHEA:15469]
  Location: Cytoplasm
  Evidence for the pathway: by sequence model
Step 5 of 9: Imidazole glycerol phosphate synthase subunit HisF, gene hisF (Blon_1063), UniProt B7GQS5, EC 4.3.2.10
  5-[(5-phospho-1-deoxy-D-ribulos-1-ylimino)methylamino]-1-(5-phospho-beta-D-ribosyl)imidazole-4-carboxamide + L-glutamine = D-erythro-1-(imidazol-4-yl)glycerol 3-phosphate + 5-amino-1-(5-phospho-beta-D-ribosyl)imidazole-4-carboxamide + L-glutamate + H(+) [RHEA:24793]
  Location: Cytoplasm
  Evidence for the pathway: by sequence model
Step 6 of 9: Imidazoleglycerol-phosphate dehydratase, gene hisB (Blon_0825), UniProt B7GQ48, EC 4.2.1.19
  D-erythro-1-(imidazol-4-yl)glycerol 3-phosphate = 3-(imidazol-4-yl)-2-oxopropyl phosphate + H2O [RHEA:11040]
  Location: Cytoplasm
  Evidence for the pathway: by sequence model
